ochratoxin A (part 2 of 7)
Homo sapiens, Comparative Toxicogenomics Database, MeSH C025589

- SB 203580 inhibits the reaction [ochratoxin A results in decreased expression of CCNB1 protein] (PMID 22230261)
- [Citrinin co-treated with ochratoxin A] results in decreased expression of CCNE1 mRNA (PMID 30428381)
- [Citrinin co-treated with ochratoxin A] results in decreased expression of CCNG1 mRNA (PMID 30428381)
- [Citrinin co-treated with ochratoxin A] results in decreased expression of CCNG1 protein (PMID 30428381)
- [ochratoxin A results in increased acetylation of CD22 promoter] which results in increased expression of CD22 mRNA (PMID 29098329, 29098329)
- [ochratoxin A results in increased acetylation of CD81 promoter] which results in increased expression of CD81 mRNA (PMID 29098329, 29098329)
- [Citrinin co-treated with ochratoxin A] results in decreased expression of CDC23 mRNA (PMID 30428381)
- [Citrinin co-treated with ochratoxin A] results in decreased expression of CDC25A mRNA (PMID 30428381)
- 2-(2-amino-3-methoxyphenyl)-4H-1-benzopyran-4-one inhibits the reaction [ochratoxin A results in decreased expression of CDC25C protein] (PMID 22230261)
- 2-(2-amino-3-methoxyphenyl)-4H-1-benzopyran-4-one inhibits the reaction [ochratoxin A results in decreased expression of CDC25C protein modified form] (PMID 22230261)
- 4-phenylbutyric acid inhibits the reaction [ochratoxin A results in decreased expression of CDC25C protein] (PMID 36058351)
- [Citrinin co-treated with ochratoxin A] results in decreased expression of CDC25C mRNA (PMID 30428381)
- MAPK14 protein promotes the reaction [ochratoxin A results in decreased expression of CDC25C protein] (PMID 22230261)
- MAPK14 protein promotes the reaction [ochratoxin A results in decreased expression of CDC25C protein modified form] (PMID 22230261)
- MAPK1 protein promotes the reaction [ochratoxin A results in decreased expression of CDC25C protein] (PMID 22230261)
- MAPK1 protein promotes the reaction [ochratoxin A results in decreased expression of CDC25C protein modified form] (PMID 22230261)
- SB 203580 inhibits the reaction [ochratoxin A results in decreased expression of CDC25C protein] (PMID 22230261)
- SB 203580 inhibits the reaction [ochratoxin A results in decreased expression of CDC25C protein modified form] (PMID 22230261)
- [Citrinin co-treated with ochratoxin A] results in decreased expression of CDC26 mRNA (PMID 30428381)
- [Citrinin co-treated with ochratoxin A] results in decreased expression of CDC34 mRNA (PMID 30428381)
- [Citrinin co-treated with ochratoxin A] results in decreased expression of CDC6 mRNA (PMID 30428381)
- [Citrinin co-treated with ochratoxin A] results in decreased expression of CDC7 mRNA (PMID 30428381)
- 4-(4-(3-(pyridin-2-yl)-1H-pyrazol-4-yl)pyridin-2-yl)-N-(tetrahydro-2H-pyran-4-yl)benzamide inhibits the reaction [ochratoxin A results in decreased expression of CDH1 protein] (PMID 32617660)
- [Citrinin co-treated with ochratoxin A] results in decreased expression of CDH1 mRNA (PMID 29673704)
- [ochratoxin A co-treated with Citrinin] results in decreased expression of CDH1 protein (PMID 29673704)
- 2-(2-amino-3-methoxyphenyl)-4H-1-benzopyran-4-one inhibits the reaction [ochratoxin A results in decreased expression of CDK1 protein] (PMID 22230261)
- 2-(2-amino-3-methoxyphenyl)-4H-1-benzopyran-4-one inhibits the reaction [ochratoxin A results in decreased expression of CDK1 protein modified form] (PMID 22230261)
- 4-phenylbutyric acid inhibits the reaction [ochratoxin A results in decreased expression of CDK1 protein] (PMID 36058351)
- [Citrinin co-treated with ochratoxin A] results in decreased expression of CDK1 mRNA (PMID 30428381)
- MAPK14 protein promotes the reaction [ochratoxin A results in decreased expression of CDK1 protein] (PMID 22230261)
- MAPK14 protein promotes the reaction [ochratoxin A results in decreased expression of CDK1 protein modified form] (PMID 22230261)
- MAPK1 protein promotes the reaction [ochratoxin A results in decreased expression of CDK1 protein] (PMID 22230261)
- MAPK1 protein promotes the reaction [ochratoxin A results in decreased expression of CDK1 protein modified form] (PMID 22230261)
- MLH1 protein affects the reaction [ochratoxin A results in decreased expression of and results in decreased phosphorylation of CDK1 protein] (PMID 39117293)
- ochratoxin A results in decreased expression of and results in decreased phosphorylation of CDK1 protein (PMID 39117293)
- SB 203580 inhibits the reaction [ochratoxin A results in decreased expression of CDK1 protein] (PMID 22230261)
- SB 203580 inhibits the reaction [ochratoxin A results in decreased expression of CDK1 protein modified form] (PMID 22230261)
- [Citrinin co-treated with ochratoxin A] results in decreased expression of CDK10 mRNA (PMID 30428381)
- [ochratoxin A results in decreased acetylation of CDK14 promoter] which results in decreased expression of CDK14 mRNA (PMID 29098329, 29098329)
- MLH1 protein affects the reaction [ochratoxin A results in increased expression of CDKN1A protein] (PMID 39117293)
- [Citrinin co-treated with ochratoxin A] results in decreased expression of CDKN1B mRNA (PMID 30428381)
- [Citrinin co-treated with ochratoxin A] results in increased expression of CDKN1B mRNA (PMID 30428381)
- [ochratoxin A results in decreased acetylation of CEP55 promoter] which results in decreased expression of CEP55 mRNA (PMID 29098329, 29098329)
- [ochratoxin A results in decreased acetylation of CLASP2 promoter] which results in decreased expression of CLASP2 mRNA (PMID 29098329, 29098329)
- illite affects the reaction [ochratoxin A results in decreased expression of CLDN3 mRNA] (PMID 27153755)
- illite affects the reaction [ochratoxin A results in decreased expression of CLDN4 mRNA] (PMID 27153755)
- [Citrinin co-treated with ochratoxin A] results in increased expression of CLN6 protein (PMID 39638853)
- [Citrinin co-treated with ochratoxin A] results in decreased expression of CLPP protein (PMID 39638853)
- [Citrinin co-treated with ochratoxin A] results in increased expression of CMPK1 protein (PMID 39638853)
- [ochratoxin A results in decreased acetylation of CNOT2 promoter] which results in decreased expression of CNOT2 mRNA (PMID 29098329, 29098329)
- [ochratoxin A results in increased acetylation of COCH promoter] which results in increased expression of COCH mRNA (PMID 29098329, 29098329)
- [Citrinin co-treated with ochratoxin A] results in decreased expression of COL3A1 mRNA (PMID 29673704)
- [Citrinin co-treated with ochratoxin A] results in increased expression of and results in increased secretion of COL3A1 protein (PMID 29673704)
- [ochratoxin A results in increased acetylation of COL6A1 promoter] which results in increased expression of COL6A1 mRNA (PMID 29098329, 29098329)
- [ochratoxin A results in increased acetylation of COPZ2 promoter] which results in increased expression of COPZ2 mRNA (PMID 29098329, 29098329)
- [beauvericin co-treated with enniatins co-treated with ochratoxin A] results in decreased expression of COX1 mRNA (PMID 34015425)
- [Plant Extracts co-treated with ochratoxin A co-treated with Zearalenone co-treated with beauvericin] results in decreased expression of COX1 mRNA (PMID 34015425)
- [Plant Extracts co-treated with ochratoxin A co-treated with Zearalenone] results in decreased expression of COX1 mRNA (PMID 34015425)
- [Plant Extracts co-treated with ochratoxin A] results in decreased expression of COX1 mRNA (PMID 34015425)
- [Zearalenone co-treated with ochratoxin A] results in decreased expression of COX1 mRNA (PMID 34015425)
- [beauvericin co-treated with enniatins co-treated with ochratoxin A] results in decreased expression of COX3 mRNA (PMID 34015425)
- [Plant Extracts co-treated with ochratoxin A co-treated with Zearalenone co-treated with beauvericin] results in decreased expression of COX3 mRNA (PMID 34015425)
- [Plant Extracts co-treated with ochratoxin A co-treated with Zearalenone] results in decreased expression of COX3 mRNA (PMID 34015425)
- [Plant Extracts co-treated with ochratoxin A] results in decreased expression of COX3 mRNA (PMID 34015425)
- [Zearalenone co-treated with ochratoxin A] results in decreased expression of COX3 mRNA (PMID 34015425)
- [ochratoxin A results in increased acetylation of CRHR1 promoter] which results in increased expression of CRHR1 mRNA (PMID 29098329, 29098329)
- [ochratoxin A results in increased acetylation of CRLF1 promoter] which results in increased expression of CRLF1 mRNA (PMID 29098329, 29098329)
- ochratoxin A results in increased expression of and affects the localization of CTNNB1 protein (PMID 32617660)
- [ochratoxin A results in decreased acetylation of CTNND1 promoter] which results in decreased expression of CTNND1 mRNA (PMID 29098329, 29098329)
- ochratoxin A inhibits the reaction [IL1B protein results in increased expression of CXCL8 protein] (PMID 18308354)
- Quercetin inhibits the reaction [ochratoxin A results in increased expression of CXCL8 protein] (PMID 25532488)
- [ochratoxin A results in increased acetylation of CYBA promoter] which results in increased expression of CYBA mRNA (PMID 29098329, 29098329)
- Oleanolic Acid inhibits the reaction [ochratoxin A results in increased expression of CYCS protein] (PMID 33465424)
- TRAP1 protein affects the reaction [ochratoxin A results in increased expression of CYCS protein] (PMID 33465424)
- CYP1A1 protein results in increased susceptibility to ochratoxin A (PMID 21781659, 8542584)
- CYP1A2 protein results in increased susceptibility to ochratoxin A (PMID 11189750, 21781659, 8542584)
- CYP2C9 protein results in increased susceptibility to ochratoxin A (PMID 21781659, 8542584)
- CYP2E1 protein results in increased susceptibility to ochratoxin A (PMID 11189750)
- CYP3A4 protein results in increased susceptibility to ochratoxin A (PMID 21781659, 8542584)
- ochratoxin A inhibits the reaction [Rifampin results in increased expression of CYP3A4 mRNA] (PMID 26341324)
- ochratoxin A inhibits the reaction [Rifampin results in increased expression of CYP3A4 protein] (PMID 26341324)
- CYP3A5 protein results in increased susceptibility to ochratoxin A (PMID 11189750)
- [Citrinin co-treated with ochratoxin A] results in increased expression of DCPS protein (PMID 39638853)
- ochratoxin A promotes the reaction [bardoxolone methyl results in increased expression of DDIT3 protein] (PMID 36587836)
- Oleanolic Acid inhibits the reaction [ochratoxin A results in increased expression of DDIT3 protein] (PMID 33465424)
- TRAP1 protein affects the reaction [ochratoxin A results in increased expression of DDIT3 protein] (PMID 33465424)
- TRAP1 protein affects the reaction [Oleanolic Acid inhibits the reaction [ochratoxin A results in increased expression of DDIT3 protein]] (PMID 33465424)
- Ursolic Acid inhibits the reaction [ochratoxin A promotes the reaction [bardoxolone methyl results in increased expression of DDIT3 protein]] (PMID 36587836)
- Ursolic Acid inhibits the reaction [ochratoxin A results in increased expression of DDIT3 protein] (PMID 36587836)
- [ochratoxin A results in decreased acetylation of DDX21 promoter] which results in decreased expression of DDX21 mRNA (PMID 29098329, 29098329)
- [ochratoxin A results in decreased acetylation of DDX50 promoter] which results in decreased expression of DDX50 mRNA (PMID 29098329, 29098329)
- [ochratoxin A results in increased acetylation of DGCR6 promoter] which results in increased expression of DGCR6 mRNA (PMID 29098329, 29098329)
- [ochratoxin A results in decreased acetylation of DMTF1 promoter] which results in decreased expression of DMTF1 mRNA (PMID 29098329, 29098329)
- [ochratoxin A results in decreased acetylation of DNAJA2 promoter] which results in decreased expression of DNAJA2 mRNA (PMID 29098329, 29098329)
- [ochratoxin A results in increased acetylation of DNAJC4 promoter] which results in increased expression of DNAJC4 mRNA (PMID 29098329, 29098329)
- [ochratoxin A results in increased acetylation of E2F1 promoter] which results in increased expression of E2F1 mRNA (PMID 29098329, 29098329)
- [ochratoxin A results in decreased acetylation of ECT2 promoter] which results in decreased expression of ECT2 mRNA (PMID 29098329, 29098329)
- Ursolic Acid inhibits the reaction [ochratoxin A results in increased phosphorylation of EIF2AK3 protein] (PMID 36587836)
- Ursolic Acid inhibits the reaction [ochratoxin A results in increased phosphorylation of EIF2S1 protein] (PMID 36587836)
- [Citrinin co-treated with ochratoxin A] results in increased expression of EIF3G protein (PMID 39638853)
- EPAS1 protein inhibits the reaction [ochratoxin A results in decreased expression of VEGFA protein] (PMID 21554934)
- [ochratoxin A results in increased acetylation of EPHB1 promoter] which results in increased expression of EPHB1 mRNA (PMID 29098329, 29098329)
- [ochratoxin A results in increased acetylation of EPHB6 promoter] which results in increased expression of EPHB6 mRNA (PMID 29098329, 29098329)
- [Citrinin co-treated with ochratoxin A] results in increased expression of ERAP2 protein (PMID 39638853)
- Ursolic Acid inhibits the reaction [ochratoxin A results in increased expression of ERN1 protein] (PMID 36587836)
- [ochratoxin A results in increased acetylation of ERP44 promoter] which results in increased expression of ERP44 mRNA (PMID 29098329, 29098329)
- ochratoxin A inhibits the reaction [IL1B protein results in increased expression of F3 protein] (PMID 18289624)
- ochratoxin A inhibits the reaction [Lipopolysaccharides results in increased activity of F3 protein] (PMID 18289624)
- ochratoxin A inhibits the reaction [Lipopolysaccharides results in increased expression of F3 mRNA] (PMID 18289624)
- ochratoxin A inhibits the reaction [Lipopolysaccharides results in increased expression of F3 protein] (PMID 18289624)
- ochratoxin A inhibits the reaction [Tetradecanoylphorbol Acetate results in increased expression of F3 protein] (PMID 18289624)
- ochratoxin A inhibits the reaction [TNF protein results in increased expression of F3 protein] (PMID 18289624)
- [Citrinin co-treated with ochratoxin A] results in decreased expression of FAU protein (PMID 39638853)
- [ochratoxin A results in increased acetylation of FBN2 promoter] which results in increased expression of FBN2 mRNA (PMID 29098329, 29098329)
- [ochratoxin A results in increased acetylation of FKBP1A promoter] which results in increased expression of FKBP1A mRNA (PMID 29098329, 29098329)
- [ochratoxin A results in increased acetylation of FKBP2 promoter] which results in increased expression of FKBP2 mRNA (PMID 29098329, 29098329)
- [ochratoxin A results in increased acetylation of FKBP8 promoter] which results in increased expression of FKBP8 mRNA (PMID 29098329, 29098329)
- [Citrinin co-treated with ochratoxin A] results in decreased expression of FLOT1 protein (PMID 39638853)
- 4-(4-(3-(pyridin-2-yl)-1H-pyrazol-4-yl)pyridin-2-yl)-N-(tetrahydro-2H-pyran-4-yl)benzamide inhibits the reaction [ochratoxin A results in increased expression of FN1 mRNA] (PMID 32617660)
- 4-(4-(3-(pyridin-2-yl)-1H-pyrazol-4-yl)pyridin-2-yl)-N-(tetrahydro-2H-pyran-4-yl)benzamide inhibits the reaction [ochratoxin A results in increased expression of FN1 protein] (PMID 32617660, 35543154)
- SMAD2 affects the reaction [ochratoxin A results in increased expression of FN1 mRNA] (PMID 35543154)
- SMAD2 affects the reaction [ochratoxin A results in increased expression of FN1 protein] (PMID 35543154)
- SMAD3 affects the reaction [ochratoxin A results in increased expression of FN1 mRNA] (PMID 35543154)
- SMAD3 affects the reaction [ochratoxin A results in increased expression of FN1 protein] (PMID 35543154)
- [Citrinin co-treated with ochratoxin A] results in increased expression of FOXK1 protein (PMID 39638853)
- 1-(2-(3,4-dichlorophenyl)ethyl)-4-methylpiperazine promotes the reaction [ochratoxin A results in decreased expression of FTH1 protein] (PMID 38896176)
- [Citrinin co-treated with ochratoxin A] results in increased expression of FTH1 protein (PMID 39638853)
- ferrostatin-1 inhibits the reaction [ochratoxin A results in decreased expression of FTH1 protein] (PMID 38896176)
- tetrahydro-N, N-dimethyl-2,2-diphenyl-3-furanmethanamine hydrochloride inhibits the reaction [ochratoxin A results in decreased expression of FTH1 protein] (PMID 38896176)
- [Citrinin co-treated with ochratoxin A] results in increased expression of GBE1 protein (PMID 39638853)
- [ochratoxin A results in decreased acetylation of GBP1 promoter] which results in decreased expression of GBP1 mRNA (PMID 29098329, 29098329)
- NR1I2 protein affects the reaction [ochratoxin A results in increased expression of GCLC mRNA] (PMID 30291945)
- [Citrinin co-treated with ochratoxin A] results in increased expression of GCLM protein (PMID 39638853)
- [Citrinin co-treated with ochratoxin A] results in increased expression of GOLT1B protein (PMID 39638853)
- [ochratoxin A results in increased acetylation of GPC1 promoter] which results in increased expression of GPC1 mRNA (PMID 29098329, 29098329)
- [fumonisin B1 co-treated with ochratoxin A] affects the activity of GPX1 protein (PMID 37633472)
- [ochratoxin A results in increased acetylation of GPX1 promoter] which results in increased expression of GPX1 mRNA (PMID 29098329, 29098329)
- 1-(2-(3,4-dichlorophenyl)ethyl)-4-methylpiperazine promotes the reaction [ochratoxin A results in decreased expression of GPX4 protein] (PMID 38896176)
- ferrostatin-1 inhibits the reaction [ochratoxin A results in decreased expression of GPX4 protein] (PMID 38896176)
- [ochratoxin A results in increased acetylation of GPX4 promoter] which results in increased expression of GPX4 mRNA (PMID 29098329, 29098329)
- [ochratoxin A results in increased acetylation of GRIN1 promoter] which results in increased expression of GRIN1 mRNA (PMID 29098329, 29098329)
- [ochratoxin A results in increased acetylation of GSTM3 promoter] which results in increased expression of GSTM3 mRNA (PMID 29098329, 29098329)
- [Citrinin co-treated with ochratoxin A] results in decreased expression of H1-2 protein (PMID 39638853)
- [Citrinin co-treated with ochratoxin A] results in decreased expression of H1-3 protein (PMID 39638853)
- [Citrinin co-treated with ochratoxin A] results in decreased expression of H2AC6 protein (PMID 39638853)
- HSPA9 protein affects the reaction [ochratoxin A results in decreased expression of HAVCR1 protein] (PMID 31369848)
- NFE2L2 protein affects the reaction [ochratoxin A results in increased expression of HAVCR1 mRNA] (PMID 30291945)
- NR1I2 protein affects the reaction [ochratoxin A results in increased expression of HAVCR1 mRNA] (PMID 30291945)
- [ochratoxin A results in increased acetylation of HLA-B promoter] which results in increased expression of HLA-B mRNA (PMID 29098329, 29098329)
- [ochratoxin A results in increased acetylation of HLA-C promoter] which results in increased expression of HLA-C mRNA (PMID 29098329, 29098329)
- [ochratoxin A results in increased acetylation of HLA-E promoter] which results in increased expression of HLA-E mRNA (PMID 29098329, 29098329)
- [ochratoxin A results in increased acetylation of HLA-F promoter] which results in increased expression of HLA-F mRNA (PMID 29098329, 29098329)
- [Citrinin co-treated with ochratoxin A] results in decreased expression of HMGN1 protein (PMID 39638853)
- [Citrinin co-treated with ochratoxin A] results in decreased expression of HMGN5 protein (PMID 39638853)
- Acetylcysteine promotes the reaction [ochratoxin A results in increased expression of HMOX1 protein] (PMID 38812125)
- NR1I2 protein affects the reaction [ochratoxin A results in increased expression of HMOX1 mRNA] (PMID 30291945)
- [Citrinin co-treated with ochratoxin A] results in decreased expression of HNRNPA1L3 protein (PMID 39638853)
- [ochratoxin A results in decreased acetylation of HSPA2 promoter] which results in decreased expression of HSPA2 mRNA (PMID 29098329, 29098329)
- ochratoxin A promotes the reaction [bardoxolone methyl results in increased expression of HSPA5 protein] (PMID 36587836)
- Oleanolic Acid inhibits the reaction [ochratoxin A results in increased expression of HSPA5 protein] (PMID 33465424)
- TRAP1 protein affects the reaction [ochratoxin A results in increased expression of HSPA5 protein] (PMID 33465424)
- TRAP1 protein affects the reaction [Oleanolic Acid inhibits the reaction [ochratoxin A results in increased expression of HSPA5 protein]] (PMID 33465424)
- Ursolic Acid inhibits the reaction [ochratoxin A results in increased expression of HSPA5 protein] (PMID 36587836)
- [ochratoxin A results in increased acetylation of HSPA6 promoter] which results in increased expression of HSPA6 mRNA (PMID 29098329, 29098329)
- HSPA9 protein affects the reaction [ochratoxin A results in decreased expression of LONP1 protein] (PMID 31369848)
- [ochratoxin A results in decreased acetylation of IFI16 promoter] which results in decreased expression of IFI16 mRNA (PMID 29098329, 29098329)
- [ochratoxin A results in increased acetylation of IFI6 promoter] which results in increased expression of IFI6 mRNA (PMID 29098329, 29098329)
- [ochratoxin A results in increased acetylation of IFITM3 promoter] which results in increased expression of IFITM3 mRNA (PMID 29098329, 29098329)
- [ochratoxin A results in increased acetylation of IL13 promoter] which results in increased expression of IL13 mRNA (PMID 29098329, 29098329)
- [ochratoxin A results in increased acetylation of IL17RC promoter] which results in increased expression of IL17RC mRNA (PMID 29098329, 29098329)
- Quercetin inhibits the reaction [ochratoxin A results in increased expression of IL6 protein] (PMID 25532488)
- INS protein inhibits the reaction [ochratoxin A results in decreased phosphorylation of MTOR protein] (PMID 30287338)
- [ochratoxin A results in decreased acetylation of KIF18A promoter] which results in decreased expression of KIF18A mRNA (PMID 29098329, 29098329)
- [Citrinin co-treated with ochratoxin A] results in decreased expression of LIMA1 protein (PMID 39638853)
- Ursolic Acid inhibits the reaction [ochratoxin A results in decreased expression of LONP1 protein] (PMID 36587836)
- [Citrinin co-treated with ochratoxin A] results in decreased expression of LSM5 protein (PMID 39638853)
- 4-phenylbutyric acid inhibits the reaction [ochratoxin A results in increased expression of MAP1LC3B protein] (PMID 36058351)
- 2-(2-amino-3-methoxyphenyl)-4H-1-benzopyran-4-one inhibits the reaction [ochratoxin A results in increased phosphorylation of MAPK1 protein] (PMID 22230261)
- Citrinin promotes the reaction [ochratoxin A results in increased phosphorylation of MAPK1 protein] (PMID 29673704)
- MAPK1 protein results in increased susceptibility to ochratoxin A (PMID 22230261)
- ochratoxin A promotes the reaction [Citrinin results in increased phosphorylation of MAPK1 protein] (PMID 29673704)
- ochratoxin A results in increased phosphorylation of and results in increased activity of MAPK1 protein (PMID 11711124)
- Wortmannin promotes the reaction [ochratoxin A results in increased phosphorylation of MAPK1 protein] (PMID 25002221)
- MAPK14 protein results in increased susceptibility to ochratoxin A (PMID 22230261)
- 2-(2-amino-3-methoxyphenyl)-4H-1-benzopyran-4-one inhibits the reaction [ochratoxin A results in increased phosphorylation of MAPK3 protein] (PMID 22230261)
- Citrinin promotes the reaction [ochratoxin A results in increased phosphorylation of MAPK3 protein] (PMID 29673704)
- ochratoxin A promotes the reaction [Citrinin results in increased phosphorylation of MAPK3 protein] (PMID 29673704)
- ochratoxin A results in increased phosphorylation of and results in increased activity of MAPK3 protein (PMID 11711124)
- Wortmannin promotes the reaction [ochratoxin A results in increased phosphorylation of MAPK3 protein] (PMID 25002221)
- [ochratoxin A results in decreased acetylation of MAPRE1 promoter] which results in decreased expression of MAPRE1 mRNA (PMID 29098329, 29098329)
- [Citrinin co-treated with ochratoxin A] results in decreased expression of MARCKSL1 protein (PMID 39638853)
- 5-((2,6-dichlorobenzyl)sulfonyl)-3-((3,5-dimethyl-4-((2-(pyrrolidin-1-ylmethyl)pyrrolidin-1-yl)carbonyl)-1H-pyrrol-2-yl)methylene)-1,3-dihydro-2H-indol-2-one inhibits the reaction [ochratoxin A results in increased phosphorylation of MET protein] (PMID 25002221)
- ochratoxin A results in increased phosphorylation of and results in increased expression of MET protein (PMID 25002221)
- [Citrinin co-treated with ochratoxin A] results in decreased expression of MFAP1 protein (PMID 39638853)
- [Citrinin co-treated with ochratoxin A] results in increased expression of MIR1 mRNA (PMID 30428381)
- [Citrinin co-treated with ochratoxin A] results in increased expression of MIR122 mRNA (PMID 30428381)
- [Citrinin co-treated with ochratoxin A] results in increased expression of MIR1246 mRNA (PMID 30428381)
- [Citrinin co-treated with ochratoxin A] results in decreased expression of MIR1261 mRNA (PMID 30428381)
- [Citrinin co-treated with ochratoxin A] results in decreased expression of MIR1268A mRNA (PMID 30428381)
- [Citrinin co-treated with ochratoxin A] results in increased expression of MIR1271 mRNA (PMID 30428381)
- [Citrinin co-treated with ochratoxin A] results in increased expression of MIR1290 mRNA (PMID 30428381)
- [Citrinin co-treated with ochratoxin A] results in increased expression of MIR1299 mRNA (PMID 30428381)
- [Citrinin co-treated with ochratoxin A] results in increased expression of MIR132 mRNA (PMID 30428381)
- [Citrinin co-treated with ochratoxin A] results in increased expression of MIR139 mRNA (PMID 30428381)
- [Citrinin co-treated with ochratoxin A] results in increased expression of MIR142 mRNA (PMID 30428381)
- [Citrinin co-treated with ochratoxin A] results in increased expression of MIR144 mRNA (PMID 30428381)
- [Citrinin co-treated with ochratoxin A] results in increased expression of MIR152 mRNA (PMID 30428381)
- [Citrinin co-treated with ochratoxin A] results in increased expression of MIR184 mRNA (PMID 30428381)
- [Citrinin co-treated with ochratoxin A] results in increased expression of MIR187 mRNA (PMID 30428381)
- [Citrinin co-treated with ochratoxin A] results in increased expression of MIR190B mRNA (PMID 30428381)
- [Citrinin co-treated with ochratoxin A] results in increased expression of MIR199B mRNA (PMID 30428381)
- [Citrinin co-treated with ochratoxin A] results in increased expression of MIR200B mRNA (PMID 30428381)
- [Citrinin co-treated with ochratoxin A] results in increased expression of MIR200C mRNA (PMID 30428381)
- [Citrinin co-treated with ochratoxin A] results in increased expression of MIR215 mRNA (PMID 30428381)
- [Citrinin co-treated with ochratoxin A] results in increased expression of MIR34B mRNA (PMID 30428381)
- [Citrinin co-treated with ochratoxin A] results in increased expression of MIR34C mRNA (PMID 30428381)
- [Citrinin co-treated with ochratoxin A] results in increased expression of MIR3529 mRNA (PMID 30428381)
- [Citrinin co-treated with ochratoxin A] results in increased expression of MIR372 mRNA (PMID 30428381)
- [Citrinin co-treated with ochratoxin A] results in increased expression of MIR449A mRNA (PMID 30428381)
- [Citrinin co-treated with ochratoxin A] results in increased expression of MIR449C mRNA (PMID 30428381)
- [Citrinin co-treated with ochratoxin A] results in increased expression of MIR517A mRNA (PMID 30428381)
- [Citrinin co-treated with ochratoxin A] results in increased expression of MIR548BA mRNA (PMID 30428381)
- MLH1 protein affects the reaction [ochratoxin A results in increased phosphorylation of TP53 protein] (PMID 39117293)
- [ochratoxin A results in increased acetylation of MMP11 promoter] which results in increased expression of MMP11 mRNA (PMID 29098329, 29098329)
